Organism: Burkholderia mallei (strain SAVP1)

Sub-pathway: UDP from UMP (UMPK route)
Step 1 of 1: Uridylate kinase, gene pyrH (BMASAVP1_A2054), UniProt A1V567, EC 2.7.4.22
  UMP + ATP = UDP + ADP [RHEA:24400]
  Regulation: Inhibited by UTP.
  Location: Cytoplasm
  Function: Catalyzes the reversible phosphorylation of UMP to UDP.
  Evidence for the pathway: by sequence model

Sub-pathway: CTP from UDP
Step 2 of 2: CTP synthase, gene pyrG (BMASAVP1_A2195), UniProt A1V5K4, EC 6.3.4.2
  UTP + L-glutamine + ATP + H2O = CTP + L-glutamate + ADP + phosphate + 2 H(+) [RHEA:26426]
  L-glutamine + H2O = L-glutamate + NH4(+) [RHEA:15889]
  UTP + NH4(+) + ATP = CTP + ADP + phosphate + 2 H(+) [RHEA:16597]
  Regulation: Allosterically activated by GTP, when glutamine is the substrate; GTP has no effect on the reaction when ammonia is the substrate. The allosteric effector GTP functions by stabilizing the protein conformation that binds the tetrahedral intermediate(s) formed during glutamine hydrolysis. Inhibited by the product CTP, via allosteric rather than competitive inhibition.
  Function: Catalyzes the ATP-dependent amination of UTP to CTP with either L-glutamine or ammonia as the source of nitrogen. Regulates intracellular CTP levels through interactions with the four ribonucleotide triphosphates.
  Evidence for the pathway: by sequence model

Pathway: CTP biosynthesis via de novo pathway (pyrimidine metabolism) in Burkholderia mallei (strain SAVP1).
